Pathway: L-arabinose degradation via L-ribulose
Organism: Staphylococcus aureus (strain USA300)

Class: Carbohydrate degradation

Sub-pathway: D-xylulose 5-phosphate from L-arabinose (bacterial route)
Step 2 of 3: Ribulokinase, gene araB (SAUSA300_0537), UniProt Q2FJ88, EC 2.7.1.16
  D-ribulose + ATP = D-ribulose 5-phosphate + ADP + H(+) [RHEA:17601]
  L-ribulose + ATP = L-ribulose 5-phosphate + ADP + H(+) [RHEA:22072]
  Evidence for the pathway: by sequence model
